A KEGG ortholog group

## Functional classification
KEGG Orthology (KO) > Brite Hierarchies > Protein families: signaling and cellular processes > Exosome
KEGG Orthology (KO) > Brite Hierarchies > RNA family > Non-coding RNAs
Exosome > Exosomal RNA > Exosomal RNA of pancreatic cells
Non-coding RNAs > Small non-coding RNA > Micro RNA

This ortholog is microRNA 216.
KEGG ortholog K17124
Symbol: MIR216

## Genes in model organisms
Homo sapiens (human): MIR216B, MIR216A
Mus musculus (house mouse): Mir216a, Mir216b
Rattus norvegicus (rat): Mir216a, Mir216b

## References
Xia H et al. MicroRNA-216a/217-induced epithelial-mesenchymal transition targets PTEN and SMAD7 to promote drug resistance and recurrence of liver cancer. Hepatology 58:629-41 (2013) PMID:23471579
